Reaction: ADP + alpha-D-hexose 1-phosphate = ADP-Aldoses + phosphate
Not balanced or not checked.
Compounds:
- ADP (MNXM40333; chebi:456216), C10H12N5O10P2, charge -3, SMILES NC1=NC=NC2=C1N=CN2[C@@H]1O[C@H](COP(=O)([O-])OP(=O)([O-])[O-])[C@@H](O)[C@H]1O
- alpha-D-hexose 1-phosphate (MNXM733627; chebi:57734), C6H11O9P, charge -2, SMILES O=P([O-])([O-])O[C@H]1O[C@H](CO)C(O)C(O)C1O
- ADP-Aldoses (MNXM726379; seedM:cpd22241), C10H12N5O10P2*, charge -2, SMILES [*]OP(=O)([O-])OP(=O)([O-])OC[C@H]1O[C@@H](N2C=NC3=C(N)N=CN=C32)[C@H](O)[C@@H]1O
- phosphate (MNXM9; chebi:43474), HO4P, charge -2, SMILES [H]OP(=O)([O-])[O-]

The same reaction in each source database:
- ModelSEED: ADP + Alpha-D-aldose-1-phosphates = Phosphate + ADP-Aldoses

Names: aldose-1-phosphate adenylyltransferase; 2.7.7.36-RXN.c; ADP sugar phosphorylase; ADP:aldose-1-phosphate adenylyltransferase; ADP:alpha-D-aldose-1-phosphate adenylyltransferase; ADPaldose phosphorylase; adenosine diphosphate glucose:orthophosphate adenylyltransferase; adenosine diphosphosugar phosphorylase; sugar-1-phosphate adenylyltransferase
EC numbers: 2.7.7.36 (aldose-1-phosphate adenylyltransferase)
Source identifiers: ModelSEED rxn17708
MetaNetX MNXR174206
